# YhcF regulon

Organism: Bacillus cereus ATCC 14579
Source: RegPrecise 3
Regulator type: Transcription factor
Size: 5 genes in 1 operons
Method: comparative genomics reconstruction; positions are relative to the first gene's start codon

Regulated operons:
Operon yhcF-yhcG-BC1358-bcrA-bcrB
  Site: GTGTATTATTTAACTAGTACAC at -43 (score 6.9)
  yhcF (BC1356): Transcriptional regulator, GntR family
  yhcG (BC1357): ABC-type multidrug transport system, ATPase component
  BC1358: ABC transporter permease protein
  bcrA (BC1359): Bacitracin transport ATP-binding protein
  bcrB (BC1360): Bacitracin transport permease protein

Biological process: Multidrug resistance; Multidrug efflux
Regulator family: GntR/Others
Regulator locus tag: BC1356
Regulog: YhcF - Bacillales
